Relations of Homo sapiens SEC14L5 in Comparative Toxicogenomics Database, through Pathway Commons
Pathway Commons computed the links between genes from records about chemicals. Many just mean that two genes share a chemical or a treatment in the cited papers.

SEC14L5 has its expression controlled by NOG [PMID 27188386].
SEC14L5 is affected by CGP 52608 [PMID 28238834]; N(alpha)-methyl-L-tryptophan [PMID 31054353]; O-methyleugenol [PMID 32234424]; aflatoxin B1 [PMID 27153756, 30157460, 32234424]; benzo[a]pyrene [PMID 32234424]; cadmium atom [PMID 35301059]; dorsomorphin [PMID 27188386]; doxorubicin [PMID 30031762]; ethylparaben [PMID 37690743]; phenylmercury acetate [PMID 26272509, 27188386]; triclosan [PMID 30510588].
SEC14L5 is in a complex with RORA.